5-methylcytidine
Rattus norvegicus, Comparative Toxicogenomics Database, MeSH C016568

Effects on cell and tissue processes:
- [[Selenium deficiency co-treated with T-2 Toxin] affects cytidine metabolic process] which results in decreased abundance of 5-methylcytidine, in Heart (PMID 38796086)
